TFPT: pathway-derived functional interactions
Reactome functional interaction network. Organism: Homo sapiens.

- TFPT acts on [activation] CETN2, COPS2, COPS3, COPS4, COPS5, COPS6, COPS7A, COPS7B, COPS8, CUL4A, CUL4B, DDB1, DDB2, GPS1, RAD23B, RBX1, XPC.
- TFPT is functionally linked, without direction, to [same complex, shared input] UCHL5.
- TFPT is functionally linked, without direction, to [same complex] ACTB, ACTL6A, ACTR5, ACTR8, INO80, INO80B, INO80C, INO80D, INO80E, MCRS1, NFRKB, RUVBL1, YY1.